Advances in Research on Antiviral Activities of Sulfated Polysaccharides from Seaweeds
Advances in Research on Antiviral Activities of Sulfated Polysaccharides from Seaweeds. Qiang Wei, et al. Pharmaceuticals (Basel). 2022 May;15(5):581. PMC9147703, F3

Major inflammatory pathways mediated by the immune system and polysaccharide signaling mechanisms that may contribute to immunosuppressive pro-inflammatory production pathways. (A) Direct route mediated by mitochondria; (B) MyD88 protein signaling pathway; (C) MAPK protein signaling pathway. Reprinted with permission from Ref. []. ©2021, Elsevier Ltd. All rights reserved. (for a detailed interpretation of , the reader is referred to [,]).
